microRNA: hsa-miR-615-3p
Species: Homo sapiens
Database: DIANA-TarBase

Experimentally supported targets (90):
ADAMTS1, AKTIP, APBA3, ASH1L, ASNS, ATP2B1, ATP5F1B, BAG6, BAIAP2L1, BCOR, CBX6, CCND2, CDC6, CDK6, CEP250, CIC, CNN3, DDIT4, DDX55, DLAT, DNAJC10, EBNA1BP2, EDF1, ENSG00000243452, ERH,
FASTKD5, FBN2, FLCN, FLII, FOXK1, GANAB, GAPDH, GLA, GNPTAB, GOLGA2, GTF3C1, GTF3C4, H2BC21, H3C1, H3C2, HEATR1, HMGCS1, HNRNPL, ITPRIPL2, KMT2D, KPNA1, LDLR, LIG1, LINC02693, LLGL1,
LMLN, LMTK2, LPP, MAGEF1, MAP7D1, MGLL, MLLT10, MOV10, MPP2, MRPS15, MT-CO1, NMNAT2, NRP1, PDXDC1, PLOD2, PPIF, PRDX4, PTMA, RANBP10, RPL23, RPS2, SAE1, SLC25A36, SLC37A1, SMCHD1,
SRRM2, ST14, TACO1, THRAP3, TM9SF2, TOMM7, TUFM, UBE2C, UVRAG, VPS26C, YBX1, YDJC, YWHAB, ZNF644, ZNF687
